Murein DD-endopeptidase MepH (mepH, b1655, UniProt P76190)

Organism: Escherichia coli K-12 MG1655
EC: 3.4.-.-
General function: peptidoglycan turnover
Specific function: A murein DD-endopeptidase with specificity for D-Ala-meso-diaminopimelic acid (mDAP) cross-links. Its role is probably to cleave D-Ala-mDAP cross-links to allow insertion of new glycans and thus cell wall expansion. Functionally redundant with MepM and MepH. Partially suppresses an mepS disruption mutant.

Gene Ontology:
Function: capsule polysaccharide biosynthetic process; cell wall organization; cysteine-type peptidase activity; endopeptidase activity; peptidoglycan metabolic process; peptidoglycan turnover